Organism: Homo sapiens
Cofactors: Magnesium
EC: 3.1.3.7

Reactions catalysed:
Phosphoadenosine phosphosulfate + Water => Adenosine phosphosulfate + Phosphate

Function:
Converts adenosine 3'-phosphate 5'-phosphosulfate (PAPS) to adenosine 5'-phosphosulfate (APS) and 3'(2')-phosphoadenosine 5'- phosphate (PAP) to AMP. Has 1000-fold lower activity towards inositol 1,4-bisphosphate (Ins(1,4)P2) and inositol 1,3,4-trisphosphate (Ins(1,3,4)P3), but does not hydrolyze Ins(1)P, Ins(3,4)P2, Ins(1,3,4,5)P4 or InsP6.

Enzyme or complex: 3'(2'),5'-bisphosphate nucleotidase 1 (BPNT1, UniProt O95861)